NEDD4 (NEDD4 E3 ubiquitin protein ligase)
Homo sapiens, iPTMnet

Substrates (ubiquitination sites) (1):
- POLR2A (RNA polymerase II subunit A): K1268 (UniProt); PMID 32142649
